MNXR191302: R07890

Reaction: NADH + H(+) + 3-Oxo-OPC8-CoA = 3-Hydroxy-OPC8-CoA + NAD(+)
Mass and charge balanced.
Compounds:
- NADH (MNXM10; chebi:57945), C21H27N7O14P2, charge -2, SMILES NC(=O)C1=CN([C@@H]2O[C@H](COP(=O)([O-])OP(=O)([O-])OC[C@H]3O[C@@H](N4C=NC5=C4N=CN=C5N)[C@H](O)[C@@H]3O)[C@@H](O)[C@H]2O)C=CC1
- H(+) (MNXM1; mnx:PROTON), H, charge 1, SMILES [H+]
- 3-Oxo-OPC8-CoA (MNXM731117; keggC:C16330), C39H62N7O19P3S, charge 0, SMILES CC/C=C\C[C@@H]1C(=O)CC[C@@H]1CCCCCC(=O)CC(=O)SCCNC(=O)CCNC(=O)[C@H](O)C(C)(C)COP(=O)(O)OP(=O)(O)OC[C@H]1O[C@@H](N2C=NC3=C2N=CN=C3N)[C@H](O)[C@@H]1OP(=O)(O)O
- 3-Hydroxy-OPC8-CoA (MNXM1106940; keggC:C16329), C39H64N7O19P3S, charge 0, SMILES CC/C=C\C[C@@H]1C(=O)CC[C@@H]1CCCCCC(O)CC(=O)SCCNC(=O)CCNC(=O)[C@H](O)C(C)(C)COP(=O)(O)OP(=O)(O)OC[C@H]1O[C@@H](N2C=NC3=C2N=CN=C3N)[C@H](O)[C@@H]1OP(=O)(O)O
- NAD(+) (MNXM8; chebi:57540), C21H26N7O14P2, charge -1, SMILES NC(=O)C1=CC=C[N+]([C@@H]2O[C@H](COP(=O)([O-])OP(=O)([O-])OC[C@H]3O[C@@H](N4C=NC5=C4N=CN=C5N)[C@H](O)[C@@H]3O)[C@@H](O)[C@H]2O)=C1
EC numbers: 1.1.1.211 (long-chain-3-hydroxyacyl-CoA dehydrogenase); 1.1.1.35 (3-hydroxyacyl-CoA dehydrogenase)

The same reaction in each source database:
- KEGG R07890: 3-Hydroxy-OPC8-CoA + NAD+ <=> 3-Oxo-OPC8-CoA + NADH + H+
- ModelSEED rxn07680 (R07890): NAD + 3-Hydroxy-OPC8-CoA = NADH + H+ + 3-Oxo-OPC8-CoA
